FLII
Type: protein
Organism: Homo sapiens
Identifier: Q13045
Protein name: Protein flightless-1 homolog

Curated causal relations that act on it:
- SGK3 (Serine/threonine-protein kinase Sgk3) up-regulates FLII by phosphorylation at Thr818 (LHRPRHAtVSRSLEG), Ser436 (RLRRRKDsAQDDQAK).
  Evidence (PMID 19293151; Homo sapiens): Here we show that flii is an in vivo substrate of cisk that functions downstream of pi 3-kinase. Cisk can associate with flii and phosphorylate flii at residues ser(436) and thr(818).We demonstrate here that cisk can enhance er transcription, which is dependent on its kinase activity, and mutation of cisk phosphorylation sites on flii attenuates its activity as an er co-activator.